Reaction: CO2 (MNXM13) + L-phenylalanine (MNXM741664) = L-arogenate (MNXM696)
Not balanced or not checked.
Compounds:
- CO2 (MNXM13; chebi:16526), CO2, charge 0, SMILES O=C=O
- L-phenylalanine (MNXM741664; chebi:58095), C9H11NO2, charge 0, SMILES [NH3+][C@@H](CC1=CC=CC=C1)C(=O)[O-]
- L-arogenate (MNXM696; chebi:58180), C10H12NO5, charge -1, SMILES [NH3+][C@@H](CC1(C(=O)[O-])C=CC(O)C=C1)C(=O)[O-]

The same reaction in each source database:
- ModelSEED: Pretyrosine = CO2 + L-Phenylalanine

Names: CARBOXYCYCLOHEXADIENYL-DEHYDRATASE-RXN; reac_222

Source identifiers: ModelSEED rxn30626
MetaNetX MNXR179309
